1-deoxy-D-xylulose 5-phosphate biosynthesis in Bacillus anthracis (strain A0248)

Class: Metabolic intermediate biosynthesis

Sub-pathway: 1-deoxy-D-xylulose 5-phosphate from D-glyceraldehyde 3-phosphate and pyruvate
Step 1 of 1: 1-deoxy-D-xylulose-5-phosphate synthase, gene dxs (BAA_4418), UniProt C3P7V6, EC 2.2.1.7
  D-glyceraldehyde 3-phosphate + pyruvate + H(+) = 1-deoxy-D-xylulose 5-phosphate + CO2 [RHEA:12605]
  Cofactors: Mg(2+), thiamine diphosphate
  Function: Catalyzes the acyloin condensation reaction between C atoms 2 and 3 of pyruvate and glyceraldehyde 3-phosphate to yield 1-deoxy-D-xylulose-5-phosphate (DXP).
  Evidence for the pathway: by sequence model
